PHKA1: pathway-derived functional interactions
Reactome functional interaction network. Organism: Homo sapiens.

- PHKA1 acts on [catalysis] PYGB, PYGL, PYGM.
- PHKA1 is acted on by [catalysis] PRKACA, PRKACB, PRKACG.
- PHKA1 is functionally linked, without direction, to [same complex] CALM3, PHKB, PHKG1.